L-rhamnose degradation in Rhizobium leguminosarum bv. trifolii

Class: Carbohydrate degradation

Member: L-rhamnose mutarotase, gene rhaM, UniProt Q7BSH1, EC 5.1.3.32
  alpha-L-rhamnose = beta-L-rhamnose [RHEA:25584] PMID:18156270
  Location: Cytoplasm
  Function: Involved in the anomeric conversion of L-rhamnose.
  Evidence for the pathway: experimental (PMID:15576793)
